Relations of Homo sapiens DUS1L in Comparative Toxicogenomics Database, through Pathway Commons

DUS1L is affected by Lactic Acid [PMID 30851411]; acrylamide [PMID 32763439]; all-trans-retinoic acid [PMID 33167477]; benzo[a]pyrene [PMID 27901495]; butan-1-ol [PMID 29432896]; cobalt dichloride [PMID 19320972]; copper(II) sulfate [PMID 19549813]; cyclosporin A [PMID 25270620, 25562108]; sunitinib [PMID 31533062]; valproic acid [PMID 29154799].